Caption: Ubiquitinated proteins during defense responses include enzymes in the phenylpropanoid metabolic pathway. (A) Schematic diagram of the phenylpropanoid metabolic pathway and its key enzymes. (B) Ubiquitination sites in proteins encoding enzymes in the phenylpropanoid metabolic pathway.
Paper: Proteomic Analysis of Ubiquitinated Proteins in Rice (Oryza sativa) After Treatment With Pathogen-Associated Molecular Pattern (PAMP) Elicitors. Xiao-Lin Chen, et al. Front Plant Sci. 2018;9:1064. PMC6064729, F8
Pathway figure: Ubiquitinated proteins during defense responses include enzymes in the phenylpropanoid metabolic pathway
